Pathway figure: Towards the elimination of cervical cancer in low-income and lower-middle-income countries: modelled evaluation of the effectiveness and cost-effectiveness of point-of-care HPV self-collected screening and treatment in Papua New Guinea
Paper: Towards the elimination of cervical cancer in low-income and lower-middle-income countries: modelled evaluation of the effectiveness and cost-effectiveness of point-of-care HPV self-collected screening and treatment in Papua New Guinea. Diep Thi Ngoc Nguyen, et al. BMJ Glob Health. 2022;7(3):e007380. PMC8896000, F1

Caption: Screening management pathway. (A) Point-of-care (PoC) HPV self-collected screen and treat (self-collected HPV S&T), (B) VIA screening.
